MNXR181625: alcohol dehydrogenase [NAD(P)+]

Reaction: NADH (MNXM10) + (2E)-geranial (MNXM1368412) = (+)-trans-verbenol (MNXM30173) + NAD(+) (MNXM8)
Not balanced or not checked.
Compounds:
- NADH (MNXM10; chebi:57945), C21H27N7O14P2, charge -2, SMILES NC(=O)C1=CN([C@@H]2O[C@H](COP(=O)([O-])OP(=O)([O-])OC[C@H]3O[C@@H](N4C=NC5=C4N=CN=C5N)[C@H](O)[C@@H]3O)[C@@H](O)[C@H]2O)C=CC1
- (2E)-geranial (MNXM1368412; chebi:16980), C10H16O, charge 0, SMILES CC(C)=CCC/C(C)=C/C=O
- (+)-trans-verbenol (MNXM30173; metacycM:CPD-8833), C10H16O, charge 0, SMILES CC1=C[C@H](O)[C@@H]2C[C@H]1C2(C)C
- NAD(+) (MNXM8; chebi:57540), C21H26N7O14P2, charge -1, SMILES NC(=O)C1=CC=C[N+]([C@@H]2O[C@H](COP(=O)([O-])OP(=O)([O-])OC[C@H]3O[C@@H](N4C=NC5=C4N=CN=C5N)[C@H](O)[C@@H]3O)[C@@H](O)[C@H]2O)=C1
EC numbers: 1.1.1.71 (alcohol dehydrogenase [NAD(P)(+)])

The same reaction in each source database:
- ModelSEED rxn36299 (alcohol dehydrogenase [NAD(P)+]; ALCOHOL-DEHYDROGENASE-NADP+-RXN.c.metaexp.CPD-8833_GERANIAL_NAD_NADH; alcohol dehydrogenase [NAD(P)]; alcohol:NAD(P)+ oxidoreductase; aldehyde reductase (NADPH/NADH); retinal reductase): NAD + H+ + (+)-trans-verbenol = NADH + Geranial
